Kinase or kinase group: SGK group
Species: Rattus norvegicus
Database: Phospho.ELM

Substrates and sites (1):
- ENSRNOP00000013522: S159 RNEYMRSGLYSTFTIQSLQPQ; T160 NEYMRSGLYSTFTIQSLQPQP; PMID 18088355
